Complex: AR-KDM3A complex
Species: Homo sapiens
Database: CORUM
Description: KDM3A (JHDM2A) interacts with androgen receptor (AR) in a ligand-dependent manner. KDM3A is required for efficient demethylation of repressive dimethyl-H3K9 at androgen receptor (AR) target genes.
Synonyms: AR-JHDM2A complex
Functions: nucleus; histone H3K4 demethylase activity; response to testosterone; positive regulation of DNA-templated transcription; cellular response to steroid hormone stimulus
Drugs: Using gene expression experiments in LNCaP cells, it was shown that (the non-FDA approved drug) Metribolone (R1881) increases binding to PSA and NKX3.1 genes and transcription activity of the AR-KDM3A complex (PMID: 16603237).
Cell line: LNCaP cells
Purification: coimmunoprecipitation; chromatin immunoprecipitation assay
Reference: PMID 16603237

Subunits (2):
- AR (androgen receptor): Androgen receptor
- KDM3A (lysine demethylase 3A): Lysine-specific demethylase 3A
